3beta-hydroxyandrost-5-en-17-one:NAD+ 3-oxidoreductase/delta5-delta-4 isomerase
KEGG reaction R01837

## Equation
Dehydroepiandrosterone + NAD+ <=> Androstenedione + NADH + H+

## Compounds
  NAD+ (C00003, C21H28N7O14P2)
  NADH (C00004, C21H29N7O14P2)
  H+ (C00080, H)
  Androstenedione (C00280, C19H26O2)
  Dehydroepiandrosterone (C01227, C19H28O2)

## Substrate-product pairs
  NAD+ / NADH (RC00001)
  Androstenedione / Dehydroepiandrosterone (RC00146)

## Pathways
  Steroid hormone biosynthesis (map00140)
  Metabolic pathways (map01100)

## Modules
  C19/C18-Steroid hormone biosynthesis, pregnenolone => androstenedione => estrone (M00110)
  C19-Steroid hormone biosynthesis, pregnenolone => testosterone => dihydrotestosterone (M00976)

## Enzymes
  3beta-hydroxy-Delta5-steroid dehydrogenase (EC 1.1.1.145)
  steroid Delta-isomerase (EC 5.3.3.1)

## Orthologs
  3beta-hydroxy-Delta5-steroid dehydrogenase / steroid Delta-isomerase (HSD3B, K00070): human HSD3B1, HSD3B2

## Comment
  NADP+ (see R01839)

## Cross-references
  RHEA: 43935
